Relations of Homo sapiens FARSB in Comparative Toxicogenomics Database, through Pathway Commons
This database curates links between chemicals and genes. Its gene-to-gene pairs are inferred by rule, often only because both genes are linked to the same chemical, so the cited papers may not show a direct effect.

FARSB has its expression controlled by NOG [PMID 27188386].
FARSB has its state changed by AQP7 [PMID 11972053, 32406909]; AQP9 [PMID 11972053, 19341753, 32406909]; AS3MT [PMID 28537708, 32406909]; CTSL [PMID 23968587, 32406909]; GSTO1 [PMID 16930657, 32406909]; OGA; PNP [PMID 12928150, 19248796, 32406909]; SLCO1B1 [PMID 16479312, 32406909].
FARSB is affected by 17beta-estradiol [PMID 31614463]; 2,2',4,4'-Tetrabromodiphenyl ether [PMID 31675489]; 4,4'-sulfonyldiphenol [PMID 34186270]; 4-phenylbutyric acid [PMID 14583596]; Bisphenol B [PMID 34186270]; all-trans-retinoic acid [PMID 33167477]; aristolochic acid A [PMID 33212167]; arsenite(3-) [PMID 32406909]; benzo[a]pyrene [PMID 20064835, 27901495]; bisphenol A [PMID 21786754, 30903817, 32145629, 34186270]; bisphenol F [PMID 34186270]; chloropicrin [PMID 26352163]; cisplatin [PMID 27392435]; clozapine [PMID 34122009]; cobalt dichloride [PMID 19320972]; copper(II) sulfate [PMID 19549813]; coumestrol [PMID 19167446]; cyclosporin A [PMID 20106945, 25562108]; cylindrospermopsin [PMID 24921660]; diethylstilbestrol [PMID 36621641]; dioxygen [PMID 26516004]; disodium selenite [PMID 18175754]; dorsomorphin [PMID 27188386]; doxorubicin [PMID 29803840]; enzyme inhibitor [PMID 23301498].
FARSB is affected by formaldehyde [PMID 20655997]; hydrogen peroxide [PMID 20044591]; irinotecan [PMID 18927307]; ivermectin [PMID 32959892]; lead(0) [PMID 19921347]; menadione [PMID 20044591]; methyl methanesulfonate [PMID 23649840]; methylmercury chloride [PMID 28001369]; nickel atom [PMID 24768652]; perfluorononanoic acid [PMID 32588087]; perfluorooctane-1-sulfonic acid [PMID 36864359]; ribonucleotide; sodium arsenite [PMID 30528433]; sunitinib [PMID 31533062]; tanespimycin [PMID 31370342]; trichostatin A [PMID 24935251]; urethane [PMID 28818685]; valproic acid [PMID 23179753, 25064622, 25979313, 26272509, 27188386, 28001369 and 1 more]; vorinostat [PMID 27188386].
FARSB is in a complex with G3BP1.